Lsp1: innate immunity interactions
Curated in InnateDB. Organism: Mus musculus.

- Cd40 interacts with Lsp1 (physical association). anti bait coimmunoprecipitation, T cell, spleen, PMID 22685601